Polypeptide chain elongation in Lactococcus lactis subsp. cremoris (strain SK11)

Class: Protein biosynthesis

Member: Elongation factor P, gene efp (LACR_0720), UniProt Q030U0
  Location: Cytoplasm
  Function: Involved in peptide bond synthesis. Stimulates efficient translation and peptide-bond synthesis on native or reconstituted 70S ribosomes in vitro. Probably functions indirectly by altering the affinity of the ribosome for aminoacyl-tRNA, thus increasing their reactivity as acceptors for peptidyl transferase.
  Evidence for the pathway: by sequence model
